Possible Homo sapiens genes, matched automatically to the figure's text: NDUFA2, NDUFS1, NDUFV1, NDUFA5, NDUFS2, NDUFS3, NDUFS7, NDUFS8, TMEM70, FOXRED1, NDUFAF7, FES, NDUFV2, NDUFA12, NDUFAF5, NDUFAF8, NUBPL, NDUFV3, NDUFS6, NDUFB5, NDUFB1, NDUFB10, NDUFB6, NDUFB11, MT-ND4, NDUFAF2, NDUFS4, NDUFAF3, NDUFAF4, NDUFA9, NDUFA10, NDUFA6, DMAC1, NDUFAB1, MT-ND1, MT-ND5, MT-ND2, NDUFA1, NDUFB3, NDUFB2, NDUFB8, NDUFB7, NDUFB9, NDUFA7, MT-ND3, MT-ND4L, MT-ND6, NDUFC1, NDUFC2, NDUFS5, NDUFB4, NDUFA3, NDUFA8, NDUFA13, NDUFA11, NDUFAF6, TIMMDC1, ACAD9, COA1, ECSIT, NDUFAF1, TMEM126B, TMEM186

Caption: Complex I assembly is characterised by coalescence of distinct modules assembled individually prior to final assembly into large intermediates and eventually the functional complex. The Q-module joins the ND1 module and coalesces with ND2, ND4 and ND5 modules. The N-module (harbouring the site of NADH oxidation) is the last module to join the complex in the assembly pathway. Fe–S, iron–sulfur. IMS, intermembrane space; IMM, inner mitochondrial membrane; Matrix, mitochondrial matrix.
Paper: Blackout in the powerhouse: clinical phenotypes associated with defects in the assembly of OXPHOS complexes and the mitoribosome. Daniella H. Hock, et al. Biochem J. 2020 Nov 13;477(21):4085-4132. PMC7657662, F2
Pathway figure: Schematic depicting the complex I assembly pathway showing known mitochondrial disease genes in red, mtDNA-encoded subunits underlined and assembly factors in italics
